# Polysaccharide
KEGG compound C00420
Also called: Glycan; Polyglycose

Properties
* Formula: C12H22O11(C6H10O5)n

Reactions
* Feruloyl-polysaccharide + H2O <=> Ferulate + Polysaccharide (R07292, EC 3.1.1.73)

Comment
* Generic compound in reaction hierarchy

Cross-references
* PubChem: 3710
